Pathway: NAD(+) biosynthesis
Organism: Chaetomium globosum (strain ATCC 6205 / CBS 148.51 / DSM 1962 / NBRC 6347 / NRRL 1970) (Soil fungus)

Class: Cofactor biosynthesis

Sub-pathway: quinolinate from L-kynurenine
Step 1 of 3: Kynurenine 3-monooxygenase, gene BNA4, UniProt Q2GQG8, EC 1.14.13.9
  L-kynurenine + NADPH + O2 + H(+) = 3-hydroxy-L-kynurenine + NADP(+) + H2O [RHEA:20545]
  Cofactors: FAD
  Location: Mitochondrion outer membrane
  Evidence for the pathway: by sequence model
Step 2 of 3: Kynureninase 1, gene BNA5-1, UniProt Q2H9P7, EC 3.7.1.3
  L-kynurenine + H2O = anthranilate + L-alanine + H(+) [RHEA:16813]
  3-hydroxy-L-kynurenine + H2O = 3-hydroxyanthranilate + L-alanine + H(+) [RHEA:25143]
  Cofactors: pyridoxal 5'-phosphate
  Location: Cytoplasm
  Evidence for the pathway: by sequence model
Step 2 of 3: Kynureninase 2, gene BNA5-2, UniProt Q2H7G2, EC 3.7.1.3
  L-kynurenine + H2O = anthranilate + L-alanine + H(+) [RHEA:16813]
  3-hydroxy-L-kynurenine + H2O = 3-hydroxyanthranilate + L-alanine + H(+) [RHEA:25143]
  Cofactors: pyridoxal 5'-phosphate
  Location: Cytoplasm
  Evidence for the pathway: by sequence model
Step 3 of 3: 3-hydroxyanthranilate 3,4-dioxygenase, gene BNA1, UniProt Q2HD63, EC 1.13.11.6
  3-hydroxyanthranilate + O2 = (2Z,4Z)-2-amino-3-carboxymuconate 6-semialdehyde [RHEA:17953]
  Cofactors: Fe(2+)
  Location: Cytoplasm
  Function: Catalyzes the oxidative ring opening of 3-hydroxyanthranilate to 2-amino-3-carboxymuconate semialdehyde, which spontaneously cyclizes to quinolinate.
  Evidence for the pathway: by sequence model
